MIR125B2 (microRNA 125b-2)
Signalling relations curated in SPIKE. Organism: Homo sapiens.

- Member of: mir-125b (family)
- Downstream: MIR125B2 inhibits (-) TP53 by mrna stability [Hu 2010, PMID 20542001] [Wan 2011, PMID 21741842]